Data on one enzyme class from the literature (BRENDA)
Reaction: versiconal = versicolorin B + H2O
Substrates and products in Aspergillus parasiticus: racemic versiconal hemiacetate or racemic versiconal leads exclusively to formation of (1'R,2'S)-(-)-versicolorin B. Only (1'R,2'S)-(-)-versicolorin B, and not (1'S,2'R)-(+)antipode, serves as a substrate for desaturase activity in the following reaction of the aflatoxin biosynthetic pathway. Thus the stereoconfiguration of bis-furan moiety in aflatoxin molecules is determined by the cyclase enzyme catalyzing the reaction from versiconal to versicolorinB. Nonenzymatic racemization in both the (2'R)- and (2'S)-versiconal hemiacetate enantiomers is dependent upon the temperature and alkaline conditions [Yabe 1993]; versiconal -> (-)-versicolorin B + H2O (i.e. (2S,3S)-2,4,6,8-tetrahydroxy-3-(2-hydroxyethyl)anthra[2,3-b]furan-5,10-dione; product: (3aR,12bS)-8,10,12-trihydroxy-1,2,3a,12b-tetrahydroanthra[2,3-b]furo[3,2-d]furan-6,11-dione) [Yabe 1993]; in addition, enzyme catalyzes the conversion of 5'-oxoaverantin to (2'S,5'S)-averufin, reaction of EC 4.2.1.142, 5'-oxoaverantin cyclase [Sakuno 2005]; versiconal -> versicolorin B + H2O (i.e. (2S,3S)-2,4,6,8-tetrahydroxy-3-(2-hydroxyethyl)anthra[2,3-b]furan-5,10-dione; product: (3aR,12bS)-8,10,12-trihydroxy-1,2,3a,12b-tetrahydroanthra[2,3-b]furo[3,2-d]furan-6,11-dione) [Sakuno 2005, Chiou 2004]; versiconal -> versicolorin B + H2O [Lin 1992, Silva 1997]; enzyme selects from two equilibrating enantiomers of versiconal hemiacetal to cyclize the appropriate antipode to optically pure versicolorin B. By varying the amount of enzyme to a fixed concentration of substrate, the rate of enzymic cyclization can be limited by the intrinsic rate of enantiomerization of the substrate under the conditions of reaction [McGuire 1996]; versiconal hemiacetal -> versicolorin B + H2O (i.e. (2S,3S)-2,4,6,8-tetrahydroxy-3-(2-hydroxyethyl)anthra[2,3-b]furan-5,10-dione; product: (3aR,12bS)-8,10,12-trihydroxy-1,2,3a,12b-tetrahydroanthra[2,3-b]furo[3,2-d]furan-6,11-dione,) [McGuire 1996]
Cofactors in Aspergillus parasiticus: no cofactors required [Lin 1992]
Inhibitors (-) in Aspergillus parasiticus: 3-(2-hydroxyethyl)-2,3-dihydro-1-benzofuran-2,4-diol (competitive) [McGuire 1996]; versicolorin B [McGuire 1996]; 1-ethyl-3(3-dimethylaminopropyl)carbodiimide (10 mM, 12% residual activity) [Silva 1997]; 3-(2-hydroxyethyl)-2,3-dihydro-1-benzofuran-2,4-diol (0.05 mM, 30% inhibition. Compound mimics the C-ring and side chain of the substrate) [Silva 1997]; diethyl dicarbonate (10 mM, 41% residual activity) [Silva 1997]; Hg2+ (1 mM, complete loss of activity) [Silva 1997]; not inhibitory: FAD, FMN, riboflavin, and glucose [Silva 1997]; versicolorin B (0.015 mM, 50% inhibition) [Silva 1997]
Ki in Aspergillus parasiticus: 0.076 mM for 3-(2-hydroxyethyl)-2,3-dihydro-1-benzofuran-2,4-diol (pH 6.5, 37°C) [McGuire 1996]; 0.096 mM for 3-(2-hydroxyethyl)-2,3-dihydro-1-benzofuran-2,4-diol (pH 6.5, 37°C) [Silva 1997]
KM in Aspergillus parasiticus: 0.0031 mM for versiconal (pH 6.0, 30°C) [Lin 1992]; 0.0024 mM for versiconal hemiacetal (pH 6.5, 37°C) [McGuire 1996]; 0.0065 mM for versiconal (pH 6.5, 37°C) [Silva 1997]
kcat in Aspergillus parasiticus: 2.5 s-1 for versiconal hemiacetal (pH 6.5, 37°C) [McGuire 1996]; 2.1 s-1 for versiconal (pH 6.5, 37°C) [Silva 1997]
Specific activity in Aspergillus parasiticus: 1900 µmol/min/mg (pH 6.5, 37°C) [McGuire 1996]; 2750 µmol/min/mg (pH 6.5, 37°C) [Silva 1997]
Function in Aspergillus parasiticus: physiological function (enzyme is involved in aflatoxin biosynthesis. A deletion mutant accumulates large amounts of 5'-oxoaverantin, 5'-hydroxyaverantin, averantin, (2'S,5'S)-averufin, and averufanin in the mycelium, leading to bright orange colour) [Sakuno 2005]; physiological function (enzyme catalyzes bisfuran ring closure in versiconal hemiacetal to form versicolorin B. This reaction is required for the subsequent activation to aflatoxin B1-8,9 epoxide, a highly reactive and toxic aflatoxin metabolite) [Chiou 2004]
Localisation in Aspergillus parasiticus: cytosol [Yabe 1993]; cytoplasm (enzyme distributes throughout the cytoplasm and concentrates in ring-like structures surrounding nuclei) [Chiou 2004]
Source tissue in Aspergillus parasiticus: cell culture (highest abundance of enzyme in colony fraction S2 consisting of cells that have grown for 24-48 h) [Chiou 2004]; conidiophore (asexual developmental structures) [Chiou 2004]; hypha (vegetative hyphae) [Chiou 2004]
Post-translational modification in Aspergillus parasiticus: glycoprotein (native enzyme contains three potential sites for N-linked glycosylation) [Silva 1996]; glycoprotein (sequence contains 3 potential N-glycosylation sites. Treatment with PNGase F leads to a decrease in molecular mass from 78000 kDa for wild-type to 70000 kDa) [Silva 1997]
Variants in Aspergillus parasiticus: truncation of the N-terminal 41-amino-acid region may not affect the substrate specificity [Sakuno 2005]
Subunits in Aspergillus parasiticus: dimer (2 * 72000, SDS-PAGE) [Lin 1992]; x * 72000, and x * 78000, SDS-PAGE [Chiou 2004]; dimer (2 * 78000, SDS-PAGE) [McGuire 1996]; x * 70271, calculated, x * 78000, SDS-PAGE [Silva 1996]; x * 78000, SDS-PAGE, recombinant protein, x * 70000, SDS-PAGE of PNGase F treated protein [Silva 1997]
Molecular weight in Aspergillus parasiticus: 72000 Da (2 * 72000, SDS-PAGE) [Lin 1992]; 135000 Da (gel filtration) [Lin 1992]; 72000 Da (x * 72000, and x * 78000, SDS-PAGE) [Chiou 2004]; 78000 Da (x * 72000, and x * 78000, SDS-PAGE) [Chiou 2004]; 78000 Da (2 * 78000, SDS-PAGE) [McGuire 1996]; 140000 Da (gel filtration) [McGuire 1996]; 70271 Da (x * 70271, calculated, x * 78000, SDS-PAGE) [Silva 1996]; 78000 Da (x * 70271, calculated, x * 78000, SDS-PAGE) [Silva 1996]; 70000 Da (x * 78000, SDS-PAGE, recombinant protein, x * 70000, SDS-PAGE of PNGase F treated protein) [Silva 1997]; 78000 Da (x * 78000, SDS-PAGE, recombinant protein, x * 70000, SDS-PAGE of PNGase F treated protein) [Silva 1997]
pH optimum in Aspergillus parasiticus: 5.5 (broad) [Lin 1992]; 4-8 (broad) [McGuire 1996]
pH range in Aspergillus parasiticus: 4 (drastic decline in activity below) [McGuire 1996]
pI in Aspergillus parasiticus: 4 (isoelectric focusing) [Lin 1992]; 4.7 (isoelectric focusing) [McGuire 1996]; 5.1 (calculated) [Silva 1996]; 4.6 (isoelectric focusing) [Silva 1997]
Cloning in Aspergillus parasiticus: expression in Pichia pastoris [Sakuno 2005]; expression in Escherichia coli [Chiou 2004, Silva 1996]; expression in Saccharomyces cerevisiae [Silva 1997]
Natural substrates and products in Aspergillus flavus: versiconal -> versicolorin B + H2O [Ren 2017, Moon 2017]
Function in Aspergillus flavus: malfunction (conidiation phenotype and sclerotial phenotype of wild-type, enzyme deletion DELTAaflK, and complemented mutant DELTA aflK::aflK strains, overview. The aflK deletion-mutant DELTAaflK exhibits a significant decrease in sclerotial production and aflatoxin biosynthesis compared with wild-type and the complementation strain DELTAaflK::aflK. The mutation DELTAaflK does not affect the ability of Aspergillus flavus to infect seeds, but downregulates aflatoxin production after seed infection) [Ren 2017]; physiological function (the enzyme is encoded by gene alfK, which is part of the gene cluster involved in aflatoxin biosynthesis. Negative role of aflK in sclerotial production. Relationship between enzyme AflK and sclerotial production in Aspergillus flavus) [Ren 2017]; metabolism (genes aflD, aflK, aflQ, and aflR are involved in aflatoxin biosynthesis) [Moon 2017]
Expression in Aspergillus flavus: down-regulated (thiabendazole, 4-hydroxy-7-methoxy-3-phenylcoumarin, 4-hydroxy-6,7-dimethylcoumarin, 6,7-dimethoxycoumarin, 4-(bromomethyl)-6,7-dimethoxycoumarin, and 1-(2-methylpiperidin-1-yl)-3-phenylprop-2-en-1-one show potent antifungal and antiaflatoxigenic activities against Aspergillus flavus. Inhibitory mode of antiaflatoxigenic action by 4-hydroxy-7-methyl-3-phenyl coumarin is based on the downregulation of aflD, aflK, aflQ, and aflR in aflatoxin biosynthesis. The inhibitory mode of antiaflatoxigenic action by 2,3-dihydrobenzofuran is based on the inhibition of the transcription factor (aflS) in the aflatoxin biosynthesis pathway. Complete inhibition of growth at 1 mg/ml) [Moon 2017]
Source tissue in Aspergillus flavus: mycelium [Moon 2017]
Variants in Aspergillus flavus: aflK mutant construction by gene replacement. The aflK deletion-mutant DELTAaflK exhibits a significant decrease in sclerotial production and aflatoxin biosynthesis compared with wild-type and the complementation strain DELTAaflK::aflK. The mutation DELTAaflK does not affect the ability of Aspergillus flavus to infect seeds, but downregulates aflatoxin production after seed infection [Ren 2017]
Cloning in Aspergillus flavus: gene alfK, encoded in the gene cluster involved in aflatoxin biosynthesis, sequence comparisons and phylogenetic analysis and tree, RT-PCR enzyme expression analysis [Ren 2017]
Substrates and products in Aspergillus parasiticus NIAH-26: racemic versiconal hemiacetate or racemic versiconal leads exclusively to formation of (1'R,2'S)-(-)-versicolorin B. Only (1'R,2'S)-(-)-versicolorin B, and not (1'S,2'R)-(+)antipode, serves as a substrate for desaturase activity in the following reaction of the aflatoxin biosynthetic pathway. Thus the stereoconfiguration of bis-furan moiety in aflatoxin molecules is determined by the cyclase enzyme catalyzing the reaction from versiconal to versicolorinB. Nonenzymatic racemization in both the (2'R)- and (2'S)-versiconal hemiacetate enantiomers is dependent upon the temperature and alkaline conditions [Yabe 1993]; versiconal -> (-)-versicolorin B + H2O (i.e. (2S,3S)-2,4,6,8-tetrahydroxy-3-(2-hydroxyethyl)anthra[2,3-b]furan-5,10-dione; product: (3aR,12bS)-8,10,12-trihydroxy-1,2,3a,12b-tetrahydroanthra[2,3-b]furo[3,2-d]furan-6,11-dione) [Yabe 1993]
Substrates and products in Aspergillus parasiticus NRRL 2999: in addition, enzyme catalyzes the conversion of 5'-oxoaverantin to (2'S,5'S)-averufin, reaction of EC 4.2.1.142, 5'-oxoaverantin cyclase [Sakuno 2005]; versiconal -> versicolorin B + H2O (i.e. (2S,3S)-2,4,6,8-tetrahydroxy-3-(2-hydroxyethyl)anthra[2,3-b]furan-5,10-dione; product: (3aR,12bS)-8,10,12-trihydroxy-1,2,3a,12b-tetrahydroanthra[2,3-b]furo[3,2-d]furan-6,11-dione) [Sakuno 2005]
Substrates and products in Aspergillus parasiticus ATCC 56775: enzyme selects from two equilibrating enantiomers of versiconal hemiacetal to cyclize the appropriate antipode to optically pure versicolorin B. By varying the amount of enzyme to a fixed concentration of substrate, the rate of enzymic cyclization can be limited by the intrinsic rate of enantiomerization of the substrate under the conditions of reaction [McGuire 1996]; versiconal hemiacetal -> versicolorin B + H2O (i.e. (2S,3S)-2,4,6,8-tetrahydroxy-3-(2-hydroxyethyl)anthra[2,3-b]furan-5,10-dione; product: (3aR,12bS)-8,10,12-trihydroxy-1,2,3a,12b-tetrahydroanthra[2,3-b]furo[3,2-d]furan-6,11-dione,) [McGuire 1996]
Substrates and products in Aspergillus parasiticus SU-1: versiconal -> versicolorin B + H2O [Lin 1992]
Natural substrates and products in Aspergillus flavus ATCC 200026 / FGSC A1120 / NRRL 3357 / JCM 12722 / SRRC 167: versiconal -> versicolorin B + H2O [Ren 2017, Moon 2017]

Enzyme: EC 4.2.1.143: versicolorin B synthase.
Class: Lyases > Carbon-oxygen lyases > Hydro-lyases
Synonyms: aflK, OAVN cyclase, VBS, versicolorin B synthase
BRENDA pathways: aflatoxin biosynthesis
MetaCyc pathways: versicolorin B biosynthesis
Protein in Aspergillus parasiticus: studied in [Yabe 1993, Lin 1992]; aflK (Q12062) (VBS) [Sakuno 2005]; aflK (Q12062) [Chiou 2004, McGuire 1996, Silva 1996, Silva 1997]
Names used in Aspergillus parasiticus: VBS [Sakuno 2005, Silva 1996]; versicolorin B synthase [Sakuno 2005]; aflK [Silva 1996]
Protein in Aspergillus flavus: aflK (B8NHY3) [Ren 2017, Moon 2017]
Names used in Aspergillus flavus: aflK [Ren 2017, Moon 2017]
Protein in Aspergillus parasiticus NIAH-26: studied in [Yabe 1993]
Protein in Aspergillus parasiticus NRRL 2999: aflK (Q12062) (VBS) [Sakuno 2005]
Protein in Aspergillus parasiticus ATCC 56775: aflK (Q12062) [McGuire 1996, Silva 1996]
Protein in Aspergillus parasiticus SU-1: studied in [Lin 1992]
Protein in Aspergillus flavus ATCC 200026 / FGSC A1120 / NRRL 3357 / JCM 12722 / SRRC 167: aflK (B8NHY3) [Ren 2017, Moon 2017]

References:
[Yabe 1993] Yabe, K.; Hamasaki, T. Stereochemistry during aflatoxin biosynthesis: Cyclase reaction in the conversion of versiconal to versicolorin B and racemization of versiconal hemiacetal acetate (1993), Appl. Environ. Microbiol., 59, 2493-2500.
[Sakuno 2005] Sakuno, E.; Wen, Y.; Hatabayashi, H.; Arai, H.; Aoki, C.; Yabe, K.; Nakajima, H. Aspergillus parasiticus cyclase catalyzes two dehydration steps in aflatoxin biosynthesis (2005), Appl. Environ. Microbiol., 71, 2999-3006.
[Lin 1992] Lin, B.; Anderson, J. Purification and properties of versiconal cyclase from Aspergillus parasiticus (1992), Arch. Biochem. Biophys., 293, 67-70.
[Chiou 2004] Chiou, C.H.; Lee, L.W.; Owens, S.A.; Whallon, J.H.; Klomparens, K.L.; Townsend, C.A.; Linz, J.E. Distribution and sub-cellular localization of the aflatoxin enzyme versicolorin B synthase in time-fractionated colonies of Aspergillus parasiticus (2004), Arch. Microbiol., 182, 67-79.
[McGuire 1996] McGuire, S.M.; Silva, J.C.; Casillas, E.G.; Townsend, C.A. Purification and characterization of versicolorin B synthase from Aspergillus parasiticus. Catalysis of the stereodifferentiating cyclization in aflatoxin biosynthesis essential to DNA interaction (1996), Biochemistry, 35, 11470-11486.
[Silva 1996] Silva, J.C.; Minto, R.E.; Barry, C.E.; Holland, K.A.; Townsend, C.A. Isolation and characterization of the versicolorin B synthase gene from Aspergillus parasiticus. Expansion of the aflatoxin b1 biosynthetic gene cluster (1996), J. Biol. Chem., 271, 13600-13608.
[Silva 1997] Silva, J.C.; Townsend, C.A. Heterologous expression, isolation, and characterization of versicolorin B synthase from Aspergillus parasiticus. A key enzyme in the aflatoxin B1 biosynthetic pathway (1997), J. Biol. Chem., 272, 804-813.
[Ren 2017] Ren, S.; Yue, Y.; Li, Y.; Guo, X.; Wang, S. Functional analyses of the versicolorin B synthase gene in Aspergillus flavus (2017), MicrobiologyOpen, 6, e00471 .
[Moon 2017] Moon, Y.S.; Kim, L.; Chun, H.S.; Lee, S.E. 4-Hydroxy-7-methyl-3-phenylcoumarin suppresses aflatoxin biosynthesis via downregulation of aflk expressing versicolorin B synthase in aspergillus flavus (2017), Molecules, 22, 712 .